References for The Cytoplasmic Membrane-Periplasmic Auxiliary-1 (MPA1) Protein with Cytoplasmic (C) Domain (MPA1-C or MPA1+C) Family (TC 8.A.3)
============================================================

Alphonse, S., I. Djemil, A. Piserchio, and R. Ghose. (2022). Structural basis for the recognition of the bacterial tyrosine kinase Wzc by its cognate tyrosine phosphatase Wzb. Proc. Natl. Acad. Sci. USA 119: e2201800119.
Becker, A. and A. Pühler. (1998). Specific amino acid substitutions in the proline-rich motif of the Rhizobium meliloti ExoP protein result in enhanced production of low-molecular-weight succinoglycan at the expense of high-molecular-weight succinoglycan. J. Bacteriol. 180: 395-399.
Bianco, M.I., M. Jacobs, S.R. Salinas, A.G. Salvay, M.V. Ielmini, and L. Ielpi. (2014). Biophysical characterization of the outer membrane polysaccharide export protein and the polysaccharide co-polymerase protein from Xanthomonas campestris. Protein Expr Purif 101: 42-53.
Collins, R.F., K. Beis, B.R. Clarke, R.C. Ford, M. Hulley, J.H. Naismith, and C. Whitfield. (2006). Periplasmic protein-protein contacts in the inner membrane protein Wzc form a tetrameric complex required for the assembly of Escherichia coli group 1 capsules. J. Biol. Chem. 281: 2144-2150.
Drummelsmith, J. and C. Whitfield. (2000). Translocation of group 1 capsular polysaccharide to the surface of Escherichia coli requires a multimeric complex in the outer membrane. EMBO J. 19: 57-66.
Hagelueken, G., H. Huang, I.L. Mainprize, C. Whitfield, and J.H. Naismith. (2009). Crystal structures of Wzb of Escherichia coli and CpsB of Streptococcus pneumoniae, representatives of two families of tyrosine phosphatases that regulate capsule assembly. J. Mol. Biol. 392: 678-688.
Huang, J. and M. Schell. (1995). Molecular characterization of the eps gene cluster of Pseudomonas solanacearum and its transcriptional regulation at a single promoter. Mol. Microbiol. 16: 977-989.
Mijakovic, I., S. Poncet, G. Boël, A. Mazé, S. Gillet, E. Jamet, P. Decottignies, C. Grangeasse, P. Doublet, P. Le Maréchal, and J. Deutscher. (2003). Transmembrane modulator-dependent bacterial tyrosine kinase activates UDP-glucose dehydrogenases. EMBO J. 22: 4709-4718.
Minic, Z., C. Marie, C. Delorme, J.M. Faurie, G. Mercier, D. Ehrlich, and P. Renault. (2007). Control of EpsE, the phosphoglycosyltransferase initiating exopolysaccharide synthesis in Streptococcus thermophilus, by EpsD tyrosine kinase. J. Bacteriol. 189:1351-1357.
Morona, J.K., J.C. Paton, D.C. Miller, and R. Morona. (2000). Tyrosine phosphorylation of CpsD negatively regulates capsular polysaccharide biosynthesis in Streptococcus pneumoniae. Mol. Microbiol. 35: 1431-1442.
Morona, J.K., R. Morona, D.C. Miller, and J.C. Paton. (2002). Streptococcus pneumonia capsule biosynthesis protein CpsB is a novel manganese-dependent phosphotyrosine-protein phosphatase. J. Bacteriol. 184: 577-583.
Morona, J.K., R. Morona, D.C. Miller, and J.C. Paton. (2003). Mutational analysis of the carboxy-terminal (YGX)4 repeat domain of CpsD, an autophosphorylating tyrosine kinase required for capsule biosynthesis in Streptococcus pneumoniae. J. Bacteriol. 185: 3009-3019.
Nadler, C., S. Koby, A. Peleg, A.C. Johnson, K.C. Suddala, K. Sathiyamoorthy, B.E. Smith, M.A. Saper, and I. Rosenshine. (2012). Cycling of Etk and Etp phosphorylation states is involved in formation of group 4 capsule by Escherichia coli. PLoS One 7: e37984.
Niemeyer, D. and A. Becker. (2001). The molecular weight distribution of succinoglycan produced by Sinorhizobium meliloti is influenced by specific tyrosine phosphorylation and ATPase activity of the cytoplasmic domain of the ExoP protein. J. Bacteriol. 183: 5163-5170.
Paulsen, I.T., A.M. Beness, and M.H. Saier, Jr. (1997). Computer-based analyses of the protein constituents of transport systems catalyzing export of complex carbohydrates in bacteria. Microbiology 143: 2685-2699.
Peleg, A., Y. Shifrin, O. Ilan, C. Nadler-Yona, S. Nov, S. Koby, K. Baruch, S. Altuvia, M. Elgrably-Weiss, C.M. Abe, S. Knutton, M.A. Saper, and I. Rosenshine. (2005). Identification of an Escherichia coli operon required for formation of the O-antigen capsule. J. Bacteriol. 187: 5259-5266.
Shrivastava, A., R.G. Rhodes, S. Pochiraju, D. Nakane, and M.J. McBride. (2012). Flavobacterium johnsoniae RemA is a mobile cell surface lectin involved in gliding. J. Bacteriol. 194: 3678-3688.
Temel DB., Dutta K., Alphonse S., Nourikyan J., Grangeasse C. and Ghose R. (2013). Regulatory interactions between a bacterial tyrosine kinase and its cognate phosphatase. J Biol Chem. 288(21):15212-28.
Vincent, C., B. Duclos, C. Grangeasse, E. Vaganay, M. Riberty, A.J. Cozzone, and P. Doublet. (2000). Relationship between exopolysaccharide production and protein-tyrosine phosphorylation in Gram-negative bacteria. J. Mol. Biol. 304: 311-321.
Vincent, C., P. Doublet, C. Grangeasse, E. Vaganay, A.J. Cozzone, and B. Duclos. (1999). Cells of Escherichia coli contain a protein-tyrosine kinase, Wzc, and a phosphotyrosine-protein phosphatase, Wzb. J. Bacteriol. 181: 3472-3477.
Whitfield, C. (2006). Biosynthesis and assembly of capsular polysaccharides in Escherichia coli. Annu. Rev. Biochem. 75: 39-68.
Whitfield, C. and I.S. Roberts. (1999). Structure, assembly and regulation of expression of capsules in Escherichia coli. Mol. Microbiol. 31: 1307-1319.